TCP1: pathway-derived functional interactions
Reactome functional interaction network. Organism: Homo sapiens.

TCP1 acts on [activation] BBIP1, BBS1, BBS2, BBS4, BBS5, BBS7, BBS9, TTC8.
TCP1 is acted on by [expression control] PPARGC1A.
TCP1 is functionally linked, without direction, to [same complex, shared input] ACTB, CCNE1, DCAF7, GNB1, GNB2, GNB3, GNB4, GNB5, HDAC3, PDCL, RGS7, RGS9, SPHK1, STAT3, TP53, TUBA1A, TUBA1C, TUBA3D, TUBA4A, TUBB1, TUBB2A, TUBB2B, TUBB3, TUBB4A, TUBB4B, TUBB6, WRAP53.
TCP1 is functionally linked, without direction, to [same complex] BBS10, BBS12, CCT2, CCT3, CCT4, CCT5, CCT6A, CCT7, CCT8, MKKS, TUBA1B, TUBA3E, TUBA4B, TUBA8, TUBAL3.
TCP1 is functionally linked, without direction, to [shared input] PFDN1, PFDN2, PFDN4, PFDN5, PFDN6, VBP1.